# SLC12A1
Organism: Homo sapiens
Identifier: Q13621
Protein name: Solute carrier family 12 member 1

Regulation collected from pathway and interaction resources:
1. OXSR1 (Serine/threonine-protein kinase OSR1) activates SLC12A1 [HINT, HPRD, PhosphoPoint, PhosphoSite, REACH, SIGNOR, iPTMnet; PMID 12386165, 35044719, 30248150, 21321328]
2. STK39 (STE20/SPS1-related proline-alanine-rich protein kinase) activates SLC12A1 [HPRD, PhosphoPoint, PhosphoSite, REACH, SIGNOR, iPTMnet; PMID 12386165, 21321328, 30248150, 33498219]
3. PRKAA1+PRKAA2+PRKAB1+PRKAB2+PRKAG1+PRKAG2+PRKAG3 complex activates SLC12A1 [SIGNOR; PMID 17341212]
4. PRKAG2 (5'-AMP-activated protein kinase subunit gamma-2) acts on SLC12A1 [SIGNOR; PMID 17341212]
5. WNK3 (Serine/threonine-protein kinase WNK3) activates SLC12A1 [SIGNOR, iPTMnet; PMID 21613606]
6. Signalling regulators without a cited paper, each activates SLC12A1: GH1 [Wang]
7. Signalling regulators without a cited paper, each acts on SLC12A1: PRKAA1 [PhosphoSite, iPTMnet]
8. Phosphorylation at Ser91 by STK39 [REACH, SIGNOR; PMID 21321328, 33498219]; OXSR1 [SIGNOR; PMID 21321328]
9. Phosphorylation at Thr95 by STK39 [PhosphoSite, SIGNOR; PMID 21321328]; OXSR1 [PhosphoSite]
10. Phosphorylation at Thr100 by STK39 [PhosphoSite, REACH, SIGNOR; PMID 21321328, 33498219]; OXSR1 [PhosphoSite, SIGNOR; PMID 21321328]
11. Phosphorylation at Thr105 by STK39 [PhosphoSite, REACH, SIGNOR; PMID 21321328, 30248150, 33498219]; OXSR1 [PhosphoSite, REACH, SIGNOR; PMID 30248150, 21321328]
12. Phosphorylation at Thr118 by OXSR1 [PhosphoSite]
13. Phosphorylation at Ser120 by OXSR1 [PhosphoSite]
14. Phosphorylation at Ser122 by PRKAG2 [SIGNOR; PMID 17341212]; PRKAG1 [SIGNOR; PMID 17341212]; PRKAG3 [SIGNOR; PMID 17341212]; PRKAA1 [SIGNOR; PMID 17341212]; PRKAB1 [SIGNOR; PMID 17341212]; PRKAB2 [SIGNOR; PMID 17341212]; PRKAA2 [SIGNOR; PMID 17341212]
15. Phosphorylation at Ser130 by STK39 [REACH, SIGNOR; PMID 33498219, 21321328]; OXSR1 [SIGNOR; PMID 21321328]; PRKAA1 [PhosphoSite]

Intercellular roles and location: cell surface, intracellular, plasma membrane, receptor, transmembrane, transporter